GTF2F1 (Homo sapiens): relations recorded in Comparative Toxicogenomics Database

GTF2F1 is affected by 2-methylcholine [PMID 21179406]; Cuprizon [PMID 34122009]; FR900359 [PMID 37730182]; N(alpha)-methyl-L-tryptophan [PMID 31054353]; Selenium [PMID 19244175]; Vitamin E [PMID 19244175]; acrolein [PMID 32699268]; alpha-pinene [PMID 32699268]; aristolochic acid A [PMID 33212167]; benzatropine [PMID 34122009]; bis(2-chloroethyl) sulfide [PMID 19845377]; butan-1-ol [PMID 29432896]; cannabidiol [PMID 34122009]; carmustine [PMID 15980968]; cobalt dichloride [PMID 19320972, 19376846]; coumarin [PMID 35688186]; cyclosporin A [PMID 25562108]; diazinon [PMID 22964155]; genistein [PMID 16705744]; isobutanol [PMID 29432896]; ivermectin [PMID 32959892]; lead(0) [PMID 19921347]; methyl methanesulfonate [PMID 23649840, 26011545]; ozone [PMID 23033980, 32699268, 35430440]; ribonucleotide.
GTF2F1 is affected by tert-butyl hydroperoxide [PMID 15336504]; thimerosal [PMID 27188386]; valproic acid [PMID 23179753, 29154799]; volatile organic compound [PMID 32699268].